Candidate Homo sapiens genes, from OCR of the figure and alias matching: APCS, MYD88, TLR4, SYK, NLRP3, TLR3

Caption: Involvement of TLRs and CLRs during interaction with HDPs. TLRs and CLRs are widely targeted by HDPs during induction of immunomodulation and hyporesponsiveness in APCs. HDPs not only alter the expression of TLRs and CLRs in APCs but also masterfully manipulate their intracellular signaling. Some HDPs are able to redirect TLR4 signaling toward MAPK pathway and ERK1/2 activation supporting Treg/Th2 induction. In addition, co-engagement of DC-SIGN along with TLR4 enables HDPs to trigger unknown intracellular pathways which cross-inhibit MyD88 and NFκB activation. HDPs can further restrain NFκB activity via DC-SIGN-mediated RAF signaling along with upregulation of negative regulators of TLRs signaling, such as SOCSs and PI3K. Obviously, strict inhibition of NFκB as the main transcription factor supporting inflammation results in prevention of priming Th1 cells. Other CLRs have been reported to participate in priming Treg/Th2 cells upon stimulation by HDPs. For example, some HDPs suppress phosphorylation of Dectin1/2-induced Syk molecule and through which inhibit deviation of immune response toward Th1. On the other hand, MR and MGL upon activation by HDPs through an unknown mechanism support Treg/Th2 differentiation. Degrading host key intracellular molecules is another strategy that HDPs exploit to reprogram host immunity. Omega-1, ES-62, and FheCL1 by degrading host mRNA, endosomal TLR4, and TLR3, respectively, not only strengthen Treg/Th2 responses but also forestall anti-parasite immunity. NLRP3 also has been revealed to be targeted by some HDPs to modulate inflammatory responses. However, there has been reported that some HDPs are able to fight anti-worm immunity by stimulation of NLRP3 leading to release of IL-1B and Th1 amplification.
Paper: Immunomodulation by Helminths: Intracellular Pathways and Extracellular Vesicles. Amin Zakeri, et al. Front Immunol. 2018;9:2349. PMC6194161, F1
Pathway figure: TLR and CLR interactions with helminth-derived products
